Organism: Escherichia coli O1:K1 / APEC

Sub-pathway: UDP from UMP (UMPK route)
Step 1 of 1: Uridylate kinase, gene pyrH (Ecok1_01610), UniProt A1A7L5, EC 2.7.4.22
  UMP + ATP = UDP + ADP [RHEA:24400]
  Regulation: Allosterically activated by GTP. Inhibited by UTP.
  Location: Cytoplasm
  Evidence for the pathway: by sequence model

Sub-pathway: CTP from UDP
Step 2 of 2: CTP synthase, gene pyrG (Ecok1_27140), UniProt A1AEW8, EC 6.3.4.2
  UTP + L-glutamine + ATP + H2O = CTP + L-glutamate + ADP + phosphate + 2 H(+) [RHEA:26426]
  L-glutamine + H2O = L-glutamate + NH4(+) [RHEA:15889]
  UTP + NH4(+) + ATP = CTP + ADP + phosphate + 2 H(+) [RHEA:16597]
  Regulation: Allosterically activated by GTP, when glutamine is the substrate; GTP has no effect on the reaction when ammonia is the substrate. The allosteric effector GTP functions by stabilizing the protein conformation that binds the tetrahedral intermediate(s) formed during glutamine hydrolysis. Inhibited by the product CTP, via allosteric rather than competitive inhibition.
  Function: Catalyzes the ATP-dependent amination of UTP to CTP with either L-glutamine or ammonia as the source of nitrogen. Regulates intracellular CTP levels through interactions with the four ribonucleotide triphosphates.
  Evidence for the pathway: by sequence model

Pathway: CTP biosynthesis via de novo pathway (pyrimidine metabolism) in Escherichia coli O1:K1 / APEC.
